Integrated metabolic pathway of BCAA metabolism
Integrated analysis of transcript-level regulation of metabolism reveals disease-relevant nodes of the human metabolic network. Mafalda Galhardo, et al. Nucleic Acids Res. 2014 Feb;42(3):1474-1496. PMC3919568, Figure 7

Integrated metabolic pathway of BCAA metabolism. The BCAA (valine, leucine and isoleucine) metabolism pathway is shown. The metanode and edge representation is identical to . While leucine degradation is predicted inactive in both preadipocytes and adipocytes (left part), the degradation of both valine and isoleucine is predicted to become active in adipocytes (red edges). The respective end products acetyl-CoA and succinyl-CoA can be fed into the TCA cycle. The important intermediates malonyl-CoA and acetoacetate link to lipogenesis or ketone body formation, respectively. This pathway has similarities with FAO, sharing the enzyme ACADM and the metabolite propionyl-CoA (ppcoa[m]). The metanodes indicate that two nodes are associated with both TFs and miRNAs: The component of the large multienzyme complex, DBT, is associated with PPARγ, CEBPα, miR-29a and miR-222, while among BCAA transporters contained in Recon1, SLC7A5 is associated to PPARγ, miR-27a and miR-29a. The genes discussed further in the text are shown as larger metanodes for clarity.

Candidate Homo sapiens genes, from OCR of the figure and alias matching: SLC43A1, SLC7A5, BCAT2, BCKDHB, BCKDHA, DLD, DBT, ACADSB, ACADM, ECHS1, MCCC2, MCCC1, HADHA, HADHB, AUH, ACAT1, ABAT, PCCB, MLYCD, PCCA, MCEE, OXCT2, OXCT1, HMGCL
